MNXR168210: 27S pre-rRNA (guanosine(2922)-2'-O)-methyltransferase

Reaction: guanosine(2922) in 27S pre-rRNA (MNXM1089962) + S-adenosyl-L-methionine (MNXM1363767) = 2'-O-methylguanosine(2922) in 27S pre-rRNA (MNXM1089963) + S-adenosyl-L-homocysteine (MNXM1102167)
Not balanced or not checked.
Compounds:
- guanosine(2922) in 27S pre-rRNA (MNXM1089962; rheaG:10200)
- S-adenosyl-L-methionine (MNXM1363767; chebi:59789), C15H23N6O5S, charge 1, SMILES C[S+](CC[C@H]([NH3+])C(=O)[O-])C[C@H]1O[C@@H](N2C=NC3=C2N=CN=C3N)[C@H](O)[C@@H]1O
- 2'-O-methylguanosine(2922) in 27S pre-rRNA (MNXM1089963; rheaG:10201)
- S-adenosyl-L-homocysteine (MNXM1102167; chebi:57856), C14H20N6O5S, charge 0, SMILES NC1=NC=NC2=C1N=CN2[C@@H]1O[C@H](CSCC[C@H]([NH3+])C(=O)[O-])[C@@H](O)[C@H]1O
EC numbers: 2.1.1.167 (27S pre-rRNA (guanosine(2922)-2'-O)-methyltransferase)

The same reaction in each source database:
- Rhea 42724: guanosine(2922) in 27S pre-rRNA + S-adenosyl-L-methionine = 2'-O-methylguanosine(2922) in 27S pre-rRNA + S-adenosyl-L-homocysteine + H(+)
